Reaction: cyanurate (MNXM1100781) + cyclopropylamine (MNXM1918) = N-cyclopropylammelide (MNXM5840) + H2O (WATER)
Mass and charge balanced.
Compounds:
- cyanurate (MNXM1100781; chebi:38028), C3H3N3O3, charge 0, SMILES OC1=NC(O)=NC(O)=N1
- cyclopropylamine (MNXM1918; chebi:34660), C3H7N, charge 0, SMILES NC1CC1
- N-cyclopropylammelide (MNXM5840; chebi:21695), C6H8N4O2, charge 0, SMILES OC1=NC(O)=NC(NC2CC2)=N1
- H2O (WATER; mnx:WATER), H2O, charge 0, SMILES [H]O[H]

The same reaction in each source database:
- KEGG: N-Cyclopropylammelide + H2O <=> Cyanuric acid + Cyclopropylamine
- MetaCyc: H+ + N-cyclopropylammelide + H2O => cyanuric acid + cyclopropylamine
- ModelSEED: H2O + H+ + N-Cyclopropylammelide = Cyanuric acid + Cyclopropylamine

Names: N-cyclopropylammelide alkylamino hydrolase; R06972
EC numbers: 3.5.4.-
Source identifiers: KEGG R06972, MetaCyc RXN-8020, ModelSEED rxn04781
MetaNetX MNXR139491
